Dinoprost
Xenopus laevis, Comparative Toxicogenomics Database, MeSH D015237

Interactions in context:
- [N-(2-cyclohexyloxy-4-nitrophenyl)methanesulfonamide results in decreased activity of PTGS2 protein] inhibits the reaction [Progesterone results in increased chemical synthesis of Dinoprost] (PMID 18555068)
- PTGS2 mRNA results in increased chemical synthesis of Dinoprost (PMID 18555068)
